Organism: Schizosaccharomyces pombe 972h-

Components:
divalent metal cation (CHEBI:60240)
slx4 (Structure-specific endonuclease subunit slx4, UniProt Q9P6M0)
slx1 (Structure-specific endonuclease subunit slx1, UniProt Q9P7M3)

EC: 3.1.22
Evidence: biological system reconstruction evidence based on inference from background scientific knowledge used in manual assertion (ECO:0005547)
References: PMID 14528010

Complex: slx1-slx4 structure-specific endonuclease complex
Complex Portal accession: CPX-26610
Also called: SLX1-SLX4 structure-specific DNA endonuclease complex

A structure-specific DNA endonuclease that cleaves the phosphodiester backbone on the 3'-side of the DNA branchpoint of branched DNA substrates including stem-loops and Y-structures, replication forks, 5'- and 3'-flaps, and nicked or intact Holliday junctions and is therefore involved in DNA recombination and repair. It is involved in rDNA copy number regulation and appears to act at the termination of rDNA replication.

Gene Ontology: Slx1-Slx4 complex (GO:0033557); 5'-flap endonuclease activity (GO:0017108); nuclear chromosome (GO:0000228); replication fork processing (GO:0031297)